Fli1: innate immunity interactions
Curated in InnateDB. Organism: Mus musculus.

- EGR1 interacts with Fli1 (physical association; EGR1 dna). electrophoretic mobility supershift assay, myeloid progenitor cell, leukemia cell line, PMID 10806199
- Fli1 interacts with Cxcl2 (physical association; Cxcl2 dna). chromatin immunoprecipitation assay, endothelial cell, pancreatic islet, PMID 27889620
- Fli1 interacts with Il27 (transcriptional regulation; Il27 dna). chromatin immunoprecipitation assay, macrophage, peritoneal macrophage, PMID 26900987
- Fli1 interacts with Tal1 (physical association). chromatin immunoprecipitation assay, hematopoietic progenitor cell, hematopoietic cell line, PMID 19346495
- Fli1 interacts with Trac (physical association; Trac dna). chromatin immunoprecipitation assay, thymocyte, PMID 19596981